# Verrucous epidermal nevus
Organism: Homo sapiens
Source: DisGeNet, disease

Members (3):
1. HRAS, KRAS, NRAS